FAM150B
Type: peptide

Targets:
1. ALK receptor tyrosine kinase [ALK] (agonist, activation; human; PMID 26418745)
2. leukocyte receptor tyrosine kinase [LTK] (agonist, activation; human; PMID 26418745)